Quingestrone (USAN/INN)
KEGG drug D05680

Properties
* Formula: C26H38O2
* Exact mass: 382.2872
* Mol weight: 382.58

Efficacy
* Contraceptive

Targets
* NR3C3 (PGR)

Pathways of the targets
* Oocyte meiosis (hsa04114)
* Progesterone-mediated oocyte maturation (hsa04914)
* Estrogen signaling pathway (hsa04915)

Classification
* Target-based classification of drugs > Nuclear receptors > Estrogen like receptors > 3-Ketosteroid receptor > NR3C3 (PGR)

Comment
* Progestin

Cross-references
* CAS: 67-95-8
* PubChem: 47207341
* LigandBox: D05680
* NIKKAJI: J4.854B
